CGP 42112A
Mus musculus, Comparative Toxicogenomics Database, MeSH C060894

Interactions in context:
- CGP 42112A inhibits the reaction [[AGT protein co-treated with Rotenone] results in increased expression of CYBB mRNA] (PMID 25446015)
- CGP 42112A inhibits the reaction [[AGT protein co-treated with Rotenone] results in increased expression of CYBB protein] (PMID 25446015)
- CGP 42112A inhibits the reaction [[AGT protein co-treated with Rotenone] results in increased expression of NOX1 mRNA] (PMID 25446015)
- CGP 42112A inhibits the reaction [[AGT protein co-treated with Rotenone] results in increased expression of NOX1 protein] (PMID 25446015)
- CGP 42112A inhibits the reaction [[AGT protein co-treated with Rotenone] results in increased expression of NOX4 mRNA] (PMID 25446015)
- CGP 42112A inhibits the reaction [[AGT protein co-treated with Rotenone] results in increased expression of NOX4 protein] (PMID 25446015)
- CGP 42112A inhibits the reaction [AGT protein promotes the reaction [Rotenone results in increased expression of AGTRAP mRNA]] (PMID 25446015)
- CGP 42112A inhibits the reaction [AGT protein promotes the reaction [Rotenone results in increased expression of AGTRAP protein]] (PMID 25446015)
- CGP 42112A promotes the reaction [[AGT protein co-treated with Rotenone] results in increased expression of AGTR2 protein] (PMID 25446015)
- CGP 42112A promotes the reaction [AGT protein promotes the reaction [Rotenone results in increased expression of AGTR2 mRNA]] (PMID 25446015)
- PD 123319 inhibits the reaction [CGP 42112A inhibits the reaction [[AGT protein co-treated with Rotenone] results in increased expression of CYBB mRNA]] (PMID 25446015)
- PD 123319 inhibits the reaction [CGP 42112A inhibits the reaction [[AGT protein co-treated with Rotenone] results in increased expression of CYBB protein]] (PMID 25446015)
- PD 123319 inhibits the reaction [CGP 42112A inhibits the reaction [[AGT protein co-treated with Rotenone] results in increased expression of NOX1 mRNA]] (PMID 25446015)
- PD 123319 inhibits the reaction [CGP 42112A inhibits the reaction [[AGT protein co-treated with Rotenone] results in increased expression of NOX1 protein]] (PMID 25446015)
- PD 123319 inhibits the reaction [CGP 42112A inhibits the reaction [[AGT protein co-treated with Rotenone] results in increased expression of NOX4 mRNA]] (PMID 25446015)
- PD 123319 inhibits the reaction [CGP 42112A inhibits the reaction [AGT protein promotes the reaction [Rotenone results in increased expression of AGTRAP mRNA]]] (PMID 25446015)
- PD 123319 inhibits the reaction [CGP 42112A inhibits the reaction [AGT protein promotes the reaction [Rotenone results in increased expression of AGTRAP protein]]] (PMID 25446015)
- PD 123319 inhibits the reaction [CGP 42112A promotes the reaction [[AGT protein co-treated with Rotenone] results in increased expression of AGTR2 protein]] (PMID 25446015)
- PD 123319 inhibits the reaction [CGP 42112A promotes the reaction [AGT protein promotes the reaction [Rotenone results in increased expression of AGTR2 mRNA]]] (PMID 25446015)

Effects on cell and tissue processes:
- CGP 42112A inhibits the reaction [[AGT protein co-treated with Rotenone] results in increased cell death], in Brain, Cell Line, Tumor (PMID 25446015)
- PD 123319 inhibits the reaction [CGP 42112A inhibits the reaction [[AGT protein co-treated with Rotenone] results in increased cell death]], in Brain, Cell Line, Tumor (PMID 25446015)
- CGP 42112A inhibits the reaction [[AGT protein co-treated with Rotenone] results in decreased cellular metabolic process], in Brain, Cell Line, Tumor (PMID 25446015)
- PD 123319 inhibits the reaction [CGP 42112A inhibits the reaction [[AGT protein co-treated with Rotenone] results in decreased cellular metabolic process]], in Brain, Cell Line, Tumor (PMID 25446015)
- CGP 42112A inhibits the reaction [AGT protein promotes the reaction [Rotenone results in decreased glutathione biosynthetic process]], in Brain, Cell Line, Tumor (PMID 25446015)
- PD 123319 inhibits the reaction [CGP 42112A inhibits the reaction [AGT protein promotes the reaction [Rotenone results in decreased glutathione biosynthetic process]]], in Brain, Cell Line, Tumor (PMID 25446015)
- CGP 42112A inhibits the reaction [[AGT protein co-treated with Rotenone] results in increased NAD(P)H oxidase H2O2-forming activity], in Brain, Cell Line, Tumor (PMID 25446015)
- PD 123319 inhibits the reaction [CGP 42112A inhibits the reaction [[AGT protein co-treated with Rotenone] results in increased NAD(P)H oxidase H2O2-forming activity]], in Brain, Cell Line, Tumor (PMID 25446015)
- CGP 42112A inhibits the reaction [AGT protein promotes the reaction [Rotenone results in increased reactive oxygen species biosynthetic process]], in Brain, Cell Line, Tumor (PMID 25446015)
- PD 123319 inhibits the reaction [CGP 42112A inhibits the reaction [AGT protein promotes the reaction [Rotenone results in increased reactive oxygen species biosynthetic process]]], in Brain, Cell Line, Tumor (PMID 25446015)
- CGP 42112A inhibits the reaction [AGT protein promotes the reaction [Rotenone results in decreased superoxide dismutase activity]], in Brain, Cell Line, Tumor (PMID 25446015)
- PD 123319 inhibits the reaction [CGP 42112A inhibits the reaction [AGT protein promotes the reaction [Rotenone results in decreased superoxide dismutase activity]]], in Brain, Cell Line, Tumor (PMID 25446015)
